Fluorodeoxyuridylate
Homo sapiens, Comparative Toxicogenomics Database, MeSH D005468

Interactions in context:
- ABCC11 protein results in decreased susceptibility to Fluorodeoxyuridylate (PMID 17237272)
- ABCC11 protein results in increased export of Fluorodeoxyuridylate (PMID 17237272)
- ABCC5 protein results in increased export of Fluorodeoxyuridylate (PMID 15897250)
- TNFSF10 results in increased abundance of Fluorodeoxyuridylate (PMID 11750847)

Effects on cell and tissue processes:
- Fluorodeoxyuridylate results in increased apoptotic process, in Colon, Cell Line, Tumor (PMID 19115314)
- Fluorodeoxyuridylate results in decreased cell cycle, in Colon, Cell Line, Tumor (PMID 19115314)
- Fluorodeoxyuridylate results in increased DNA catabolic process, in Colon, Cell Line, Tumor (PMID 19115314)
- [2'-deoxyuridylic acid results in decreased xenobiotic transmembrane transport] which results in decreased export of Fluorodeoxyuridylate, in HEK293 Cells, Cell-Free System (PMID 15897250)
- [5-nitro-2-(3-phenylpropylamino)benzoic acid results in decreased xenobiotic transmembrane transport] which results in decreased export of Fluorodeoxyuridylate, in HEK293 Cells, Cell-Free System (PMID 15897250)
- [Cyclic GMP results in decreased xenobiotic transmembrane transport] which results in decreased export of Fluorodeoxyuridylate, in HEK293 Cells, Cell-Free System (PMID 15897250)
- [Floxuridine results in decreased xenobiotic transmembrane transport] which results in decreased export of Fluorodeoxyuridylate, in HEK293 Cells, Cell-Free System (PMID 15897250)
- [Glyburide results in decreased xenobiotic transmembrane transport] which results in decreased export of Fluorodeoxyuridylate, in HEK293 Cells, Cell-Free System (PMID 15897250)
- [Methotrexate results in decreased xenobiotic transmembrane transport] which results in decreased export of Fluorodeoxyuridylate, in HEK293 Cells, Cell-Free System (PMID 15897250)
- [Pemetrexed results in decreased xenobiotic transmembrane transport] which results in decreased export of Fluorodeoxyuridylate, in HEK293 Cells, Cell-Free System (PMID 15897250)
- [Probenecid results in decreased xenobiotic transmembrane transport] which results in decreased export of Fluorodeoxyuridylate, in HEK293 Cells, Cell-Free System (PMID 15897250)
- [Sildenafil Citrate results in decreased xenobiotic transmembrane transport] which results in decreased export of Fluorodeoxyuridylate, in HEK293 Cells, Cell-Free System (PMID 15897250)
- [trequinsin results in decreased xenobiotic transmembrane transport] which results in decreased export of Fluorodeoxyuridylate, in HEK293 Cells, Cell-Free System (PMID 15897250)
- [verlukast results in decreased xenobiotic transmembrane transport] which results in decreased export of Fluorodeoxyuridylate, in HEK293 Cells, Cell-Free System (PMID 15897250)
- [zaprinast results in decreased xenobiotic transmembrane transport] which results in decreased export of Fluorodeoxyuridylate, in HEK293 Cells, Cell-Free System (PMID 15897250)
